MNXR134636: (-)-Isopiperitenone reductase

Reaction: (2R,5R)-isopulegone = (+)-isopiperitenone
Not balanced or not checked.
Compounds:
- (2R,5R)-isopulegone (MNXM2880; chebi:37047), C10H16O, charge 0, SMILES C=C(C)[C@H]1CC[C@@H](C)CC1=O
- (+)-isopiperitenone (MNXM739952; chebi:6041), C10H14O, charge 0, SMILES C=C(C)[C@@H]1CCC(C)=CC1=O

The same reaction in each source database:
- ModelSEED rxn04279 ((-)-Isopiperitenone reductase): 2 H+ + Isopiperitenone = (+)-cis-Isopulegone
